Pathway: acetyl-CoA biosynthesis
Organism: Actinobacillus pleuropneumoniae serotype 7 (strain AP76)

Class: Metabolic intermediate biosynthesis

Sub-pathway: acetyl-CoA from acetate
Step 1 of 2: Acetate kinase, gene ackA (APP7_0686), UniProt B3H169, EC 2.7.2.1
  acetate + ATP = acetyl phosphate + ADP [RHEA:11352]
  Cofactors: Mg(2+), Mn(2+)
  Location: Cytoplasm
  Function: Catalyzes the formation of acetyl phosphate from acetate and ATP. Can also catalyze the reverse reaction.
  Evidence for the pathway: by sequence model
